Transport, Inner Membrane in Escherichia coli O139:H28 str. E24377A (part 2 of 3)
Subsystem of iEcE24377_1341, a genome-scale metabolic model of Escherichia coli O139:H28 str. E24377A. It holds 321 reactions and 235 genes.

113. D-galactonate transport via proton symport (periplasm) (GALCTNt2pp)
   D-Galactonate [periplasm] + H+ [periplasm] → D-Galactonate [cytosol] + H+ [cytosol]
   Genes: EcE24377A_4199

114. D-galactarte transport via proton symport, reversible (periplasm) (GALCTt2rpp)
   D-Galactarate [periplasm] + H+ [periplasm] ⇌ D-Galactarate [cytosol] + H+ [cytosol]
   Genes: gudP [EcE24377A_3093] or garP [EcE24377A_3605]

115. Sn-glycerol-3-phosphocholine transport via ABC system (periplasm) (G3PCabcpp)
   ATP [cytosol] + Sn-Glycero-3-phosphocholine [periplasm] + H2O [cytosol] → ADP [cytosol] + Sn-Glycero-3-phosphocholine [cytosol] + H+ [cytosol] + Phosphate [cytosol]
   Genes: ugpA [EcE24377A_3930] and ugpB [EcE24377A_3931] and ugpC [EcE24377A_3928] and EcE24377A_3929

116. Galactitol transport via PEP:Pyr PTS (periplasm) (GALTptspp)
   Galactitol [periplasm] + Phosphoenolpyruvate [cytosol] → Galactitol 1-phosphate [cytosol] + Pyruvate [cytosol]
   Genes: gatA [EcE24377A_2382] and gatB [EcE24377A_2381] and gatC [EcE24377A_2380] and ptsH [EcE24377A_2702] and ptsI [EcE24377A_2703]

117. D-galacturonate transport via proton symport, reversible (periplasm) (GALURt2rpp)
   D-Galacturonate [periplasm] + H+ [periplasm] ⇌ D-Galacturonate [cytosol] + H+ [cytosol]
   Genes: EcE24377A_3561

118. Sn-glycerol-3-phosphoethanolamine transport via ABC system (periplasm) (G3PEabcpp)
   ATP [cytosol] + Sn-Glycero-3-phosphoethanolamine [periplasm] + H2O [cytosol] → ADP [cytosol] + Sn-Glycero-3-phosphoethanolamine [cytosol] + H+ [cytosol] + Phosphate [cytosol]
   Genes: ugpA [EcE24377A_3930] and ugpB [EcE24377A_3931] and ugpC [EcE24377A_3928] and EcE24377A_3929

119. Sn-glycerol-3-phosphoglycerol transport via ABC system (periplasm) (G3PGabcpp)
   ATP [cytosol] + Glycerophosphoglycerol [periplasm] + H2O [cytosol] → ADP [cytosol] + Glycerophosphoglycerol [cytosol] + H+ [cytosol] + Phosphate [cytosol]
   Genes: ugpA [EcE24377A_3930] and ugpB [EcE24377A_3931] and ugpC [EcE24377A_3928] and EcE24377A_3929

120. D-galactose transport via ABC system (periplasm) (GALabcpp), EC 3.6.3.17
   ATP [cytosol] + D-Galactose [periplasm] + H2O [cytosol] → ADP [cytosol] + D-Galactose [cytosol] + H+ [cytosol] + Phosphate [cytosol]
   Genes: (mglA [EcE24377A_2444] and mglB [EcE24377A_2445] and mglC [EcE24377A_2443]) or (EcE24377A_4800 and EcE24377A_4797 and EcE24377A_4798 and EcE24377A_4799)

121. D-galactose transport in via proton symport (periplasm) (GALt2pp)
   D-Galactose [periplasm] + H+ [periplasm] → D-Galactose [cytosol] + H+ [cytosol]
   Genes: galP [EcE24377A_3286]

122. D-Glucosamine 6-phosphate transport via phosphate antiport (periplasm) (GAM6Pt6_2pp)
   D-Glucosamine 6-phosphate [periplasm] + 2 Phosphate [cytosol] → D-Glucosamine 6-phosphate [cytosol] + 2 Phosphate [periplasm]
   Genes: uhpT [EcE24377A_4174]

123. D-glucosamine transport via PEP:Pyr PTS (periplasm) (GAMptspp)
   D-Glucosamine [periplasm] + Phosphoenolpyruvate [cytosol] → D-Glucosamine 6-phosphate [cytosol] + Pyruvate [cytosol]
   Genes: manX [EcE24377A_2045] and manY [EcE24377A_2046] and manZ [EcE24377A_2047] and ptsH [EcE24377A_2702] and ptsI [EcE24377A_2703]

124. L-glutamate transport via ABC system (periplasm) (GLUabcpp), EC 3.6.3.21
   ATP [cytosol] + L-Glutamate [periplasm] + H2O [cytosol] → ADP [cytosol] + L-Glutamate [cytosol] + H+ [cytosol] + Phosphate [cytosol]
   Genes: gltI [EcE24377A_0683] and gltJ [EcE24377A_0682] and gltK [EcE24377A_0681] and gltL [EcE24377A_0680]

125. L-glutamate transport via proton symport, reversible (periplasm) (GLUt2rpp)
   L-Glutamate [periplasm] + H+ [periplasm] ⇌ L-Glutamate [cytosol] + H+ [cytosol]
   Genes: gltP [EcE24377A_4633]

126. 4-aminobutyrate/glutamate antiport (periplasm) (GLUABUTt7pp)
   4-Aminobutanoate [cytosol] + L-Glutamate [periplasm] ⇌ 4-Aminobutanoate [periplasm] + L-Glutamate [cytosol]
   Genes: gadC [EcE24377A_1681]

127. 4-aminobutyrate transport in via proton symport (periplasm) (ABUTt2pp)
   4-Aminobutanoate [periplasm] + H+ [periplasm] → 4-Aminobutanoate [cytosol] + H+ [cytosol]
   Genes: gabP [EcE24377A_2943]

128. Na+/glutamate symport (periplasm) (GLUt4pp)
   L-Glutamate [periplasm] + Sodium [periplasm] → L-Glutamate [cytosol] + Sodium [cytosol]
   Genes: gltS [EcE24377A_4157]

129. D-gluconate transport via proton symport, reversible (periplasm) (GLCNt2rpp)
   D-Gluconate [periplasm] + H+ [periplasm] ⇌ D-Gluconate [cytosol] + H+ [cytosol]
   Genes: gntP [EcE24377A_4919] or gntU [EcE24377A_3914] or gntT [EcE24377A_3891]

130. Glyceraldehyde facilitated diffusion (periplasm) (GLYALDtpp)
   D-Glyceraldehyde [periplasm] ⇌ D-Glyceraldehyde [cytosol]
   Genes: glpF [EcE24377A_4461]

131. Glycine betaine transport via ABC system (periplasm) (GLYBabcpp)
   ATP [cytosol] + Glycine betaine [periplasm] + H2O [cytosol] → ADP [cytosol] + Glycine betaine [cytosol] + H+ [cytosol] + Phosphate [cytosol]
   Genes: EcE24377A_2416 and EcE24377A_2418 and EcE24377A_2419 and EcE24377A_2420

132. Glycine betaine transport via proton symport (periplasm) (GLYBt2pp_copy1)
   Glycine betaine [periplasm] + H+ [periplasm] → Glycine betaine [cytosol] + H+ [cytosol]
   Genes: EcE24377A_2027 or proP [EcE24377A_4665]

133. D-glucarate transport via proton symport, reversible (periplasm) (GLCRt2rpp)
   D-Glucarate [periplasm] + H+ [periplasm] ⇌ D-Glucarate [cytosol] + H+ [cytosol]
   Genes: garP [EcE24377A_3605] or gudP [EcE24377A_3093]

134. Sn-Glycerol 2-phosphate transport via ABC system (periplasm) (GLYC2Pabcpp)
   ATP [cytosol] + Glycerol 2-phosphate [periplasm] + H2O [cytosol] → ADP [cytosol] + Glycerol 2-phosphate [cytosol] + H+ [cytosol] + Phosphate [cytosol]
   Genes: ugpA [EcE24377A_3930] and ugpB [EcE24377A_3931] and ugpC [EcE24377A_3928] and EcE24377A_3929

135. Sn-Glycerol 3-phosphate transport via ABC system (periplasm) (GLYC3Pabcpp), EC 3.6.3.20
   ATP [cytosol] + Glycerol 3-phosphate [periplasm] + H2O [cytosol] → ADP [cytosol] + Glycerol 3-phosphate [cytosol] + H+ [cytosol] + Phosphate [cytosol]
   Genes: ugpA [EcE24377A_3930] and ugpB [EcE24377A_3931] and ugpC [EcE24377A_3928] and EcE24377A_3929

136. D-glucuronate transport via proton symport, reversible (periplasm) (GLCURt2rpp)
   D-Glucuronate [periplasm] + H+ [periplasm] ⇌ D-Glucuronate [cytosol] + H+ [cytosol]
   Genes: kdgT [EcE24377A_4443] or EcE24377A_3561

137. D-glucose transport via ABC system (periplasm) (GLCabcpp), EC 3.6.3.17
   ATP [cytosol] + D-Glucose [periplasm] + H2O [cytosol] → ADP [cytosol] + D-Glucose [cytosol] + H+ [cytosol] + Phosphate [cytosol]
   Genes: mglA [EcE24377A_2444] and mglB [EcE24377A_2445] and mglC [EcE24377A_2443]

138. Glycerol-3-phosphate : phosphate antiporter (periplasm) (GLYC3Pt6pp)
   Glycerol 3-phosphate [periplasm] + Phosphate [cytosol] → Glycerol 3-phosphate [cytosol] + Phosphate [periplasm]
   Genes: glpT [EcE24377A_2537]

139. D-glycerate transport via proton symport, reversible (periplasm) (GLYCAt2rpp)
   (R)-Glycerate [periplasm] + H+ [periplasm] ⇌ (R)-Glycerate [cytosol] + H+ [cytosol]
   Genes: gudP [EcE24377A_3093] or garP [EcE24377A_3605]

140. D-glucose transport via PEP:Pyr PTS (periplasm) (GLCptspp)
   D-Glucose [periplasm] + Phosphoenolpyruvate [cytosol] → D-Glucose 6-phosphate [cytosol] + Pyruvate [cytosol]
   Genes: (crr [EcE24377A_2704] and malX [EcE24377A_1829] and ptsH [EcE24377A_2702] and ptsI [EcE24377A_2703]) or (crr [EcE24377A_2704] and ptsG [EcE24377A_1222] and ptsH [EcE24377A_2702] and ptsI [EcE24377A_2703]) or (manX [EcE24377A_2045] and manY [EcE24377A_2046] and manZ [EcE24377A_2047] and ptsH [EcE24377A_2702] and ptsI [EcE24377A_2703])

141. D-glucose transport in via proton symport (periplasm) (GLCt2pp)
   D-Glucose [periplasm] + H+ [periplasm] → D-Glucose [cytosol] + H+ [cytosol]
   Genes: galP [EcE24377A_3286]

142. L-glutamine transport via ABC system (periplasm) (GLNabcpp), EC 3.6.3.21
   ATP [cytosol] + L-Glutamine [periplasm] + H2O [cytosol] → ADP [cytosol] + L-Glutamine [cytosol] + H+ [cytosol] + Phosphate [cytosol]
   Genes: glnH [EcE24377A_0880] and glnP [EcE24377A_0879] and glnQ [EcE24377A_0878]

143. Glycolate transport via proton symport, reversible (periplasm) (GLYCLTt2rpp)
   Glycolate [periplasm] + H+ [periplasm] ⇌ Glycolate [cytosol] + H+ [cytosol]
   Genes: glcA [EcE24377A_3434]

144. Glycolate transport via sodium symport (periplasm) (GLYCLTt4pp)
   Glycolate [periplasm] + Sodium [periplasm] → Glycolate [cytosol] + Sodium [cytosol]
   Genes: actP [EcE24377A_4622]

145. Glycerol transport via channel (periplasm) (GLYCtpp)
   Glycerol [cytosol] ⇌ Glycerol [periplasm]
   Genes: glpF [EcE24377A_4461] (can also be spontaneous)

146. Glycine transport in via proton symport (periplasm) (GLYt2pp_copy1)
   Glycine [periplasm] + H+ [periplasm] → Glycine [cytosol] + H+ [cytosol]
   Genes: cycA [EcE24377A_4776] or EcE24377A_2027

147. Glycine transport in via proton symport (periplasm) (GLYt2pp_copy2)
   Glycine [periplasm] + H+ [periplasm] ⇌ Glycine [cytosol] + H+ [cytosol]

148. Glycine transport in via sodium symport (periplasm) (GLYt4pp)
   Glycine [periplasm] + Sodium [periplasm] → Glycine [cytosol] + Sodium [cytosol]
   Genes: agcS [EcE24377A_0007]

149. Hydrogen transport diffusion (periplasm) (H2tpp)
   Hydrogen [periplasm] ⇌ Hydrogen [cytosol]
   Genes: none (spontaneous)

150. 3-hydroxycinnamic acid transport via proton symport, reversible (periplasm) (HCINNMt2rpp)
   3-hydroxycinnamic acid [periplasm] + H+ [periplasm] ⇌ 3-hydroxycinnamic acid [cytosol] + H+ [cytosol]
   Genes: EcE24377A_0377

151. Guanosine transport in via proton symport (periplasm) (GSNt2pp)
   Guanosine [periplasm] + H+ [periplasm] → Guanosine [cytosol] + H+ [cytosol]
   Genes: nupG [EcE24377A_3310]

152. Guanine transport in via proton symport (periplasm) (GUAt2pp)
   Guanine [periplasm] + H+ [periplasm] → Guanine [cytosol] + H+ [cytosol]
   Genes: yicE [EcE24377A_4158]

153. Guanine transport via diffusion (periplasm) (GUAtpp)
   Guanine [periplasm] ⇌ Guanine [cytosol]

154. L-histidine transport via ABC system (periplasm) (HISabcpp), EC 3.6.3.21
   ATP [cytosol] + H2O [cytosol] + L-Histidine [periplasm] → ADP [cytosol] + H+ [cytosol] + L-Histidine [cytosol] + Phosphate [cytosol]
   Genes: hisJ [EcE24377A_2603] and hisM [EcE24377A_2601] and hisP [EcE24377A_2600] and hisQ [EcE24377A_2602]

155. L-histidine reversible transport via proton symport (periplasm) (HISt2rpp)
   H+ [periplasm] + L-Histidine [periplasm] ⇌ H+ [cytosol] + L-Histidine [cytosol]
   Genes: aroP [EcE24377A_0114]

156. H2O transport via diffusion (periplasm) (H2Otpp)
   H2O [periplasm] ⇌ H2O [cytosol]
   Genes: aqpZ [EcE24377A_0948] (can also be spontaneous)

157. H2s transport (periplasm) (H2St1pp)
   Hydrogen sulfide [cytosol] → Hydrogen sulfide [periplasm]
   Genes: none (spontaneous)

158. L-homoserineserine efflux via proton symport (HOMt2pp)
   H+ [periplasm] + L-Homoserine [cytosol] → H+ [cytosol] + L-Homoserine [periplasm]
   Genes: rhtA [EcE24377A_0883] or rhtB [EcE24377A_4345]

159. 3-(3-hydroxyphenyl)propionate transport via proton symport, reversible (periplasm) (HPPPNt2rpp)
   3-(3-hydroxy-phenyl)propionate [periplasm] + H+ [periplasm] ⇌ 3-(3-hydroxy-phenyl)propionate [cytosol] + H+ [cytosol]
   Genes: EcE24377A_0377

160. Inosine transport in via proton symport (periplasm) (INSt2pp)
   H+ [periplasm] + Inosine [periplasm] → H+ [cytosol] + Inosine [cytosol]
   Genes: nupG [EcE24377A_3310]

161. Isethionate transport via ABC system (periplasm) (ISETACabcpp)
   ATP [cytosol] + H2O [cytosol] + Isethionic acid [periplasm] → ADP [cytosol] + H+ [cytosol] + Isethionic acid [cytosol] + Phosphate [cytosol]
   Genes: EcE24377A_1051 and ssuB [EcE24377A_1035] and EcE24377A_1036

162. L-leucine transport via ABC system (periplasm) (LEUabcpp)
   ATP [cytosol] + H2O [cytosol] + L-Leucine [periplasm] → ADP [cytosol] + H+ [cytosol] + L-Leucine [cytosol] + Phosphate [cytosol]
   Genes: (livF [EcE24377A_3933] and livG [EcE24377A_3934] and livH [EcE24377A_3936] and livJ [EcE24377A_3942] and livM [EcE24377A_3935]) or (livF [EcE24377A_3933] and livG [EcE24377A_3934] and livH [EcE24377A_3936] and livK [EcE24377A_3937] and livM [EcE24377A_3935])

163. L-leucine reversible transport via proton symport (periplasm) (LEUt2rpp)
   H+ [periplasm] + L-Leucine [periplasm] ⇌ H+ [cytosol] + L-Leucine [cytosol]
   Genes: brnQ [EcE24377A_0431]

164. KDO(2)-lipid IV A transport via ABC system (periplasm) (K2L4Aabcpp)
   ATP [cytosol] + H2O [cytosol] + KDO(2)-lipid IV(A) [cytosol] → ADP [cytosol] + H+ [cytosol] + KDO(2)-lipid IV(A) [periplasm] + Phosphate [cytosol]
   Genes: msbA [EcE24377A_1012]

165. Lipoate transport via proton symport (periplasm) (LIPOt2pp)
   H+ [periplasm] + Lipoate [periplasm] → H+ [cytosol] + Lipoate [cytosol]

166. L-lactate reversible transport via proton symport (periplasm) (L_LACt2rpp)
   H+ [periplasm] + L-Lactate [periplasm] ⇌ H+ [cytosol] + L-Lactate [cytosol]
   Genes: glcA [EcE24377A_3434]

167. L-alanyl-D-glutamate transport in via proton symport (periplasm) (LALADGLUtpp)
   L-alanine-D-glutamate [periplasm] + H+ [periplasm] → L-alanine-D-glutamate [cytosol] + H+ [cytosol]
   Genes: tppB [EcE24377A_1844] or EcE24377A_3978 or EcE24377A_4685 or EcE24377A_0734

168. L-alanyl-L-glutamate transport in via proton symport (periplasm) (LALALGLUtpp)
   L-alanine-L-glutamate [periplasm] + H+ [periplasm] → L-alanine-L-glutamate [cytosol] + H+ [cytosol]
   Genes: tppB [EcE24377A_1844] or EcE24377A_3978 or EcE24377A_4685 or EcE24377A_0734

169. Hypoxanthine transport (periplasm) (HYXNtpp)
   Hypoxanthine [periplasm] ⇌ Hypoxanthine [cytosol]

170. Mannose-6-phosphate transport via phosphate antiport (periplasm) (MAN6Pt6_2pp)
   D-Mannose 6-phosphate [periplasm] + 2 Phosphate [cytosol] → D-Mannose 6-phosphate [cytosol] + 2 Phosphate [periplasm]
   Genes: uhpT [EcE24377A_4174]

171. 2-O-alpha-mannosyl-D-glycerate transport via PEP:Pyr PTS (periplasm) (MANGLYCptspp)
   2(alpha-D-Mannosyl)-D-glycerate [periplasm] + Phosphoenolpyruvate [cytosol] → 2(alpha-D-Mannosyl-6-phosphate)-D-glycerate [cytosol] + Pyruvate [cytosol]
   Genes: EcE24377A_0757 and ptsH [EcE24377A_2702] and ptsI [EcE24377A_2703]

172. D-mannose transport via PEP:Pyr PTS (periplasm) (MANptspp)
   D-Mannose [periplasm] + Phosphoenolpyruvate [cytosol] → D-Mannose 6-phosphate [cytosol] + Pyruvate [cytosol]
   Genes: manX [EcE24377A_2045] and manY [EcE24377A_2046] and manZ [EcE24377A_2047] and ptsH [EcE24377A_2702] and ptsI [EcE24377A_2703]

173. L-Lyxose transport via proton symport (periplasm) (LYXt2pp)
   H+ [periplasm] + L-Lyxose [periplasm] → H+ [cytosol] + L-Lyxose [cytosol]
   Genes: rhaT [EcE24377A_4438]

174. D-Malate transport via proton symport (2 H) (periplasm) (MALDt2_2pp)
   2 H+ [periplasm] + D-Malate [periplasm] → 2 H+ [cytosol] + D-Malate [cytosol]
   Genes: dctA [EcE24377A_4016]

175. Maltohexaose transport via ABC system (periplasm) (MALTHXabcpp)
   ATP [cytosol] + H2O [cytosol] + Maltohexaose [periplasm] → ADP [cytosol] + H+ [cytosol] + Maltohexaose [cytosol] + Phosphate [cytosol]
   Genes: malE [EcE24377A_4586] and malF [EcE24377A_4584] and malG [EcE24377A_4583] and malK [EcE24377A_4587]

176. Maltopentaose transport via ABC system (periplasm) (MALTPTabcpp)
   ATP [cytosol] + H2O [cytosol] + Maltopentaose [periplasm] → ADP [cytosol] + H+ [cytosol] + Maltopentaose [cytosol] + Phosphate [cytosol]
   Genes: malE [EcE24377A_4586] and malF [EcE24377A_4584] and malG [EcE24377A_4583] and malK [EcE24377A_4587]

177. Maltotriose transport via ABC system (periplasm) (MALTTRabcpp), EC 3.6.3
   ATP [cytosol] + H2O [cytosol] + Maltotriose [periplasm] → ADP [cytosol] + H+ [cytosol] + Maltotriose [cytosol] + Phosphate [cytosol]
   Genes: malE [EcE24377A_4586] and malF [EcE24377A_4584] and malG [EcE24377A_4583] and malK [EcE24377A_4587]

178. Maltotetraose transport via ABC system (periplasm) (MALTTTRabcpp), EC 3.6.3
   ATP [cytosol] + H2O [cytosol] + Maltotetraose [periplasm] → ADP [cytosol] + H+ [cytosol] + Maltotetraose [cytosol] + Phosphate [cytosol]
   Genes: malE [EcE24377A_4586] and malF [EcE24377A_4584] and malG [EcE24377A_4583] and malK [EcE24377A_4587]

179. Maltose transport via ABC system (periplasm) (MALTabcpp), EC 3.6.3.19
   ATP [cytosol] + H2O [cytosol] + Maltose [periplasm] → ADP [cytosol] + H+ [cytosol] + Maltose [cytosol] + Phosphate [cytosol]
   Genes: malE [EcE24377A_4586] and malF [EcE24377A_4584] and malG [EcE24377A_4583] and malK [EcE24377A_4587]

180. Maltose transport via PEP:Pyr PTS (periplasm) (MALTptspp)
   Maltose [periplasm] + Phosphoenolpyruvate [cytosol] → Maltose 6'-phosphate [cytosol] + Pyruvate [cytosol]
   Genes: crr [EcE24377A_2704] and malX [EcE24377A_1829] and ptsH [EcE24377A_2702] and ptsI [EcE24377A_2703]

181. Methanol reversible transport via diffusion (periplasm) (MEOHtrpp)
   Methanol [periplasm] ⇌ Methanol [cytosol]
   Genes: none (spontaneous)

182. L-methionine S-oxide transport via ABC system (periplasm) (METSOX1abcpp)
   ATP [cytosol] + H2O [cytosol] + L-Methionine Sulfoxide [periplasm] → ADP [cytosol] + H+ [cytosol] + L-Methionine Sulfoxide [cytosol] + Phosphate [cytosol]

183. D-methionine transport via ABC system (periplasm) (METDabcpp)
   ATP [cytosol] + H2O [cytosol] + D-Methionine [periplasm] → ADP [cytosol] + H+ [cytosol] + D-Methionine [cytosol] + Phosphate [cytosol]
   Genes: metI [EcE24377A_0205] and metN [EcE24377A_0206] and metQ [EcE24377A_0204]

184. L-methionine R-oxide transport via ABC system (periplasm) (METSOX2abcpp)
   ATP [cytosol] + H2O [cytosol] + L-methionine-R-sulfoxide [periplasm] → ADP [cytosol] + H+ [cytosol] + L-methionine-R-sulfoxide [cytosol] + Phosphate [cytosol]

185. L-methionine transport via ABC system (periplasm) (METabcpp)
   ATP [cytosol] + H2O [cytosol] + L-Methionine [periplasm] → ADP [cytosol] + H+ [cytosol] + L-Methionine [cytosol] + Phosphate [cytosol]
   Genes: metI [EcE24377A_0205] and metN [EcE24377A_0206] and metQ [EcE24377A_0204]

186. Methanesulfonate transport via ABC system (periplasm) (MSO3abcpp)
   ATP [cytosol] + H2O [cytosol] + Methanesulfonate [periplasm] → ADP [cytosol] + H+ [cytosol] + Methanesulfonate [cytosol] + Phosphate [cytosol]
   Genes: EcE24377A_1051 and ssuB [EcE24377A_1035] and EcE24377A_1036

187. L-isoleucine transport via ABC system (periplasm) (ILEabcpp)
   ATP [cytosol] + H2O [cytosol] + L-Isoleucine [periplasm] → ADP [cytosol] + H+ [cytosol] + L-Isoleucine [cytosol] + Phosphate [cytosol]
   Genes: livF [EcE24377A_3933] and livG [EcE24377A_3934] and livH [EcE24377A_3936] and livJ [EcE24377A_3942] and livM [EcE24377A_3935]

188. L-isoleucine reversible transport via proton symport (periplasm) (ILEt2rpp)
   H+ [periplasm] + L-Isoleucine [periplasm] ⇌ H+ [cytosol] + L-Isoleucine [cytosol]
   Genes: brnQ [EcE24377A_0431]

189. Nicotinic acid uptake (periplasm) (NACtpp)
   Nicotinate [periplasm] → Nicotinate [cytosol]

190. Mannitol transport via PEP:Pyr PTS (periplasm) (MNLptspp)
   D-Mannitol [periplasm] + Phosphoenolpyruvate [cytosol] → D-Mannitol 1-phosphate [cytosol] + Pyruvate [cytosol]
   Genes: mtlA [EcE24377A_4098] and ptsH [EcE24377A_2702] and ptsI [EcE24377A_2703]

191. Manganese (Mn+2) transport in via proton symport (periplasm) (MNt2pp)
   H+ [periplasm] + Manganese [periplasm] → H+ [cytosol] + Manganese [cytosol]
   Genes: mntH [EcE24377A_2682]

192. Indole transport via proton symport, reversible (periplasm) (INDOLEt2rpp)
   H+ [periplasm] + Indole [periplasm] ⇌ H+ [cytosol] + Indole [cytosol]
   Genes: mtr [EcE24377A_3643]

193. Na+/myo-inositol symporter (periplasm) (INOSTt4pp)
   Myo-Inositol [periplasm] + Sodium [periplasm] → Myo-Inositol [cytosol] + Sodium [cytosol]
   Genes: EcE24377A_4187

194. NMN permease (periplasm) (NMNPtpp)
   NMN [periplasm] → NMN [cytosol]
   Genes: pnuC [EcE24377A_0779]

195. NMN transport via NMN glycohydrolase (periplasm) (NMNt7pp), EC 3.2.2.14
   H2O [cytosol] + NMN [periplasm] → H+ [cytosol] + Nicotinamide [cytosol] + Alpha-D-Ribose 5-phosphate [cytosol]

196. Phosphatidate transport via ABC system (n-C18:1, periplasm) (PA181abcpp)
   ATP [cytosol] + H2O [cytosol] + 1,2-dioctadec-11-enoyl-sn-glycerol 3-phosphate [cytosol] → ADP [cytosol] + H+ [cytosol] + 1,2-dioctadec-11-enoyl-sn-glycerol 3-phosphate [periplasm] + Phosphate [cytosol]
   Genes: msbA [EcE24377A_1012]

197. Phenylacetaldehyde reversible transport via proton symport (periplasm) (PACALDt2rpp)
   H+ [periplasm] + Phenylacetaldehyde [periplasm] ⇌ H+ [cytosol] + Phenylacetaldehyde [cytosol]

198. Phosphatidate transport via ABC system (n-C18:0, periplasm) (PA180abcpp)
   ATP [cytosol] + H2O [cytosol] + 1,2-dioctadecanoyl-sn-glycerol 3-phosphate [cytosol] → ADP [cytosol] + H+ [cytosol] + 1,2-dioctadecanoyl-sn-glycerol 3-phosphate [periplasm] + Phosphate [cytosol]
   Genes: msbA [EcE24377A_1012]

199. Phosphatidylethanolamine transport via ABC system (n-C12:0, periplasm) (PE120abcpp)
   ATP [cytosol] + H2O [cytosol] + Phosphatidylethanolamine (didodecanoyl, n-C12:0) [cytosol] → ADP [cytosol] + H+ [cytosol] + Phosphatidylethanolamine (didodecanoyl, n-C12:0) [periplasm] + Phosphate [cytosol]
   Genes: msbA [EcE24377A_1012]

200. Phosphatidylethanolamine transport via ABC system (n-C14:0, periplasm) (PE140abcpp)
   ATP [cytosol] + H2O [cytosol] + Phosphatidylethanolamine (ditetradecanoyl, n-C14:0) [cytosol] → ADP [cytosol] + H+ [cytosol] + Phosphatidylethanolamine (ditetradecanoyl, n-C14:0) [periplasm] + Phosphate [cytosol]
   Genes: msbA [EcE24377A_1012]

201. Phosphatidylglycerophosphate transport via ABC system (n-C12:0, periplasm) (PGP120abcpp)
   ATP [cytosol] + H2O [cytosol] + Phosphatidylglycerophosphate (didodecanoyl, n-C12:0) [cytosol] → ADP [cytosol] + H+ [cytosol] + Phosphatidylglycerophosphate (didodecanoyl, n-C12:0) [periplasm] + Phosphate [cytosol]
   Genes: msbA [EcE24377A_1012]

202. Phosphatidylglycerophosphate transport via ABC system (n-C14:0, periplasm) (PGP140abcpp)
   ATP [cytosol] + H2O [cytosol] + Phosphatidylglycerophosphate (ditetradecanoyl, n-C14:0) [cytosol] → ADP [cytosol] + H+ [cytosol] + Phosphatidylglycerophosphate (ditetradecanoyl, n-C14:0) [periplasm] + Phosphate [cytosol]
   Genes: msbA [EcE24377A_1012]

203. Phosphatidylglycerophosphate transport via ABC system (n-C14:1, periplasm) (PGP141abcpp)
   ATP [cytosol] + H2O [cytosol] + Phosphatidylglycerophosphate (ditetradec-7-enoyl, n-C14:1) [cytosol] → ADP [cytosol] + H+ [cytosol] + Phosphatidylglycerophosphate (ditetradec-7-enoyl, n-C14:1) [periplasm] + Phosphate [cytosol]
   Genes: msbA [EcE24377A_1012]

204. Phosphatidylglycerophosphate transport via ABC system (n-C16:0, periplasm) (PGP160abcpp)
   ATP [cytosol] + H2O [cytosol] + Phosphatidylglycerophosphate (dihexadecanoyl, n-C16:0) [cytosol] → ADP [cytosol] + H+ [cytosol] + Phosphatidylglycerophosphate (dihexadecanoyl, n-C16:0) [periplasm] + Phosphate [cytosol]
   Genes: msbA [EcE24377A_1012]

205. Phosphatidylglycerophosphate transport via ABC system (n-C16:1, periplasm) (PGP161abcpp)
   ATP [cytosol] + H2O [cytosol] + Phosphatidylglycerophosphate (dihexadec-9-enoyl, n-C16:1) [cytosol] → ADP [cytosol] + H+ [cytosol] + Phosphatidylglycerophosphate (dihexadec-9-enoyl, n-C16:1) [periplasm] + Phosphate [cytosol]
   Genes: msbA [EcE24377A_1012]

206. Phosphatidylethanolamine transport via ABC system (n-C14:1, periplasm) (PE141abcpp)
   ATP [cytosol] + H2O [cytosol] + Phosphatidylethanolamine (ditetradec-7-enoyl, n-C14:1) [cytosol] → ADP [cytosol] + H+ [cytosol] + Phosphatidylethanolamine (ditetradec-7-enoyl, n-C14:1) [periplasm] + Phosphate [cytosol]
   Genes: msbA [EcE24377A_1012]

207. Phosphatidylethanolamine transport via ABC system (n-C16:0, periplasm) (PE160abcpp)
   ATP [cytosol] + H2O [cytosol] + Phosphatidylethanolamine (dihexadecanoyl, n-C16:0) [cytosol] → ADP [cytosol] + H+ [cytosol] + Phosphatidylethanolamine (dihexadecanoyl, n-C16:0) [periplasm] + Phosphate [cytosol]
   Genes: msbA [EcE24377A_1012]

208. Phosphatidylethanolamine transport via ABC system (n-C16:1, periplasm) (PE161abcpp)
   ATP [cytosol] + H2O [cytosol] + Phosphatidylethanolamine (dihexadec-9enoyl, n-C16:1) [cytosol] → ADP [cytosol] + H+ [cytosol] + Phosphatidylethanolamine (dihexadec-9enoyl, n-C16:1) [periplasm] + Phosphate [cytosol]
   Genes: msbA [EcE24377A_1012]

209. Phosphatidylglycerophosphate transport via ABC system (n-C18:0, periplasm) (PGP180abcpp)
   ATP [cytosol] + H2O [cytosol] + Phosphatidylglycerophosphate (dioctadecanoyl, n-C18:0) [cytosol] → ADP [cytosol] + H+ [cytosol] + Phosphatidylglycerophosphate (dioctadecanoyl, n-C18:0) [periplasm] + Phosphate [cytosol]
   Genes: msbA [EcE24377A_1012]

210. Phosphatidylethanolamine transport via ABC system (n-C18:0, periplasm) (PE180abcpp)
   ATP [cytosol] + H2O [cytosol] + Phosphatidylethanolamine (dioctadecanoyl, n-C18:0) [cytosol] → ADP [cytosol] + H+ [cytosol] + Phosphatidylethanolamine (dioctadecanoyl, n-C18:0) [periplasm] + Phosphate [cytosol]
   Genes: msbA [EcE24377A_1012]

211. Phosphatidylethanolamine transport via ABC system (n-C18:1, periplasm) (PE181abcpp)
   ATP [cytosol] + H2O [cytosol] + Phosphatidylethanolamine (dioctadec-11-enoyl, n-C18:1) [cytosol] → ADP [cytosol] + H+ [cytosol] + Phosphatidylethanolamine (dioctadec-11-enoyl, n-C18:1) [periplasm] + Phosphate [cytosol]
   Genes: msbA [EcE24377A_1012]

212. Phosphatidylglycerophosphate transport via ABC system (n-C18:1, periplasm) (PGP181abcpp)
   ATP [cytosol] + H2O [cytosol] + Phosphatidylglycerophosphate (dioctadec-11-enoyl, n-C18:1) [cytosol] → ADP [cytosol] + H+ [cytosol] + Phosphatidylglycerophosphate (dioctadec-11-enoyl, n-C18:1) [periplasm] + Phosphate [cytosol]
   Genes: msbA [EcE24377A_1012]

213. Phosphatidylglycerol transport via ABC system (n-C12:0, periplasm) (PG120abcpp)
   ATP [cytosol] + H2O [cytosol] + Phosphatidylglycerol (didodecanoyl, n-C12:0) [cytosol] → ADP [cytosol] + H+ [cytosol] + Phosphatidylglycerol (didodecanoyl, n-C12:0) [periplasm] + Phosphate [cytosol]
   Genes: msbA [EcE24377A_1012]